Organism: Homo sapiens
Source: DisGeNet, disease

Members (2):
- KCNH2, KCNQ1

Category: LONG QT SYNDROME 1/2, DIGENIC (disorder)